# CMP-N-acetylneuraminate + N-Acetyl-D-galactosaminyl-(N-acetylneuraminyl)-D-galactosyl-D-glucosylceramide <=> CMP + GD2
KEGG reaction R04632

Equation:
CMP-N-acetylneuraminate + N-Acetyl-D-galactosaminyl-(N-acetylneuraminyl)-D-galactosyl-D-glucosylceramide <=> CMP + GD2

Compounds:
- CMP (C00055, C9H14N3O8P)
- CMP-N-acetylneuraminate (C00128, C20H31N4O16P)
- N-Acetyl-D-galactosaminyl-(N-acetylneuraminyl)-D-galactosyl-D-glucosylceramide (C04884, C50H86N3O26R)
- GD2 (C06134, C61H103N4O34R)

Substrate-product pairs:
- CMP / CMP-N-acetylneuraminate (RC00009)
- N-Acetyl-D-galactosaminyl-(N-acetylneuraminyl)-D-galactosyl-D-glucosylceramide / GD2 (RC00265)

Enzymes:
- 2.4.99.9 Transferred to (EC 2.4.3.8)

Comment:
- Same as: R06009
